Organism: Homo sapiens
Source: PhosphoSitePlus regulatory sites

Modified sites with a known effect (2):
- S324 phosphorylation: GPPALVGsYGTSPEG | domain PIP5K | function: intracellular localization; phosphorylation | process: cell growth, inhibited; signaling pathway regulation | note: inhibits expression of phosphorylated p70S6K and S6, inhibits mTORC1 signaling, regulates cell size | PMID 25372051
- S328 phosphorylation: LVGSYGTsPEGIGGY | domain PIP5K | function: intracellular localization; phosphorylation | process: cell growth, inhibited; signaling pathway regulation | note: inhibits expression of phosphorylated p70S6K and S6, inhibits mTORC1 signaling, regulates cell size | PMID 25372051

Protein: PIP4K2C (phosphatidylinositol-5-phosphate 4-kinase type 2 gamma)
Protein type: Carbohydrate Metabolism - inositol phosphate; EC 2.7.1.149; Endoplasmic reticulum; Kinase, lipid; Motility/polarity/chemotaxis
UniProt: Q8TBX8
